Caption: A model of carotenogenesis under the effect of three alleles of CmOr and of a dysfunctional CRTISO. In the presence of both OR-His and OR-Arg, carotenoid pathway flux occurs at high levels (green arrows) but only OR-His prevents further metabolism downstream of β-carotene (red arrow), resulting in strongly increased β-carotene accumulation in OR-His melon fruits but not in OR-Arg. In contrast, low PSY protein levels, caused by a truncated OR-lowβ, results in a weak pathway flux (red arrow) and, hence, low carotenoid levels in OR-lowβ fruit. Dysfunctional CRTISO in yofi melons results in metabolic arrest downstream of prolycopene (red arrow). Accordingly, prolycopene is accumulated in yofi genotypes regardless of the golden , which operates downstream in the pathway.
Paper: Distinct Mechanisms of the ORANGE Protein in Controlling Carotenoid Flux. Noam Chayut, et al. Plant Physiol. 2017 Jan;173(1):376-389. PMC5210724, F7
Pathway figure: A model of carotenogenesis under the effect of three alleles of CmOr and of a dysfunctional CRTISO
